SFB2 (SGD:S000004994)
GO-CAM causal activity model. Organism: Saccharomyces cerevisiae S288C.

Annotated activities:
- SFB2 acts in COPII-coated vesicle cargo loading [direct assay: PMID 10712514]
- SFB2 has signal sequence receptor activity [sequence similarity: PMID 12941277]
- SFB2 has zinc ion binding [automatically integrated combinatorial: PMID 30358795]
Other statements:
- SFB2 (part of COPII vesicle coat) [physical interaction: PMID 10753972]